3-methyladenine
organism not stated, Comparative Toxicogenomics Database, MeSH C025946

3-methyladenine results in increased activity of protein:
- IGF1 (PMID 23958494)

3-methyladenine results in decreased activity of protein:
- PIK3C3 (PMID 21742779)

Interactions in context:
- 3-methyladenine inhibits the reaction [Azathioprine results in decreased activity of IGF1 protein] (PMID 23958494)
- 3-methyladenine inhibits the reaction [N-Methyl-3,4-methylenedioxyamphetamine results in decreased expression of SLC6A4 protein] (PMID 26610922)

Effects on cell and tissue processes:
- 3-methyladenine inhibits the reaction [Simvastatin results in increased autophagosome maturation], in Coronary Vessels, Muscle Cells, Cells, Cultured (PMID 23817226)
- 3-methyladenine results in decreased autophagy (PMID 19116755, 20958054, 21079420)
- 3-methyladenine promotes the reaction [AGT protein results in increased cell death], in Podocytes (PMID 28916337)
- 3-methyladenine inhibits the reaction [Simvastatin results in decreased cell population proliferation], in Coronary Vessels, Muscle Cells, Cells, Cultured (PMID 23817226)
- 3-methyladenine affects negative regulation of autophagy (PMID 23680031, 24100277, 24321340)
- 3-methyladenine results in decreased positive regulation of autophagy (PMID 28867211)
